Organism: Homo sapiens
Source: CORUM
Cell line: H1299 cells; RKO cells
Purification: coimmunoprecipitation; far western blotting; pull down
Reference: PMID 12124778

Subunits (4):
- CCNB1 (cyclin B1): G2/mitotic-specific cyclin-B1
- CDK1 (cyclin dependent kinase 1): Cyclin-dependent kinase 1
- GADD45B (growth arrest and DNA damage inducible beta): Growth arrest and DNA damage-inducible protein GADD45 beta
- PCNA (proliferating cell nuclear antigen): Proliferating cell nuclear antigen

Complex: CCNB1-CDK1-GADD45B-PCNA complex
Synonyms: CCNB1-CDC2-GADD45B-PCNA complex
Functions: cell cycle
